# Cdc37 (cell division cycle 37, HSP90 cochaperone)

Organism: Rattus norvegicus
Source: PhosphoSitePlus regulatory sites

Modified sites with a known effect (1):
- S13 phosphorylation: VWDHIEVsDDEDETH | domain CDC37_N | function: molecular association, regulation; intracellular localization | protein binding: ICK (induced); MOK (induced); Src (induced); MAK (induced); CDK4 (induced); Akt1 (induced); RAF1 (induced); AurB (induced) | note: S13 phosphorylated Cdc37 colocalized with HSP90 in membrane ruffles and is associated with HSP90 kinase complexes. | PMID 15082798; 17922836

Protein type: Chaperone
UniProt: Q63692
